UMP biosynthesis via de novo pathway in Bacillus anthracis (strain A0248)

Class: Pyrimidine metabolism

Sub-pathway: (S)-dihydroorotate from bicarbonate
Step 1 of 3: Carbamoyl phosphate synthase large chain, gene carB (BAA_4048), UniProt C3P656, EC 6.3.4.16, 6.3.5.5
  hydrogencarbonate + L-glutamine + 2 ATP + H2O = carbamoyl phosphate + L-glutamate + 2 ADP + phosphate + 2 H(+) [RHEA:18633]
  hydrogencarbonate + NH4(+) + 2 ATP = carbamoyl phosphate + 2 ADP + phosphate + 2 H(+) [RHEA:18029]
  Cofactors: Mg(2+), Mn(2+)
  Function: Large subunit of the glutamine-dependent carbamoyl phosphate synthetase (CPSase). CPSase catalyzes the formation of carbamoyl phosphate from the ammonia moiety of glutamine, carbonate, and phosphate donated by ATP, constituting the first step of 2 biosynthetic pathways, one leading to arginine and/or urea and the other to pyrimidine nucleotides. The large subunit (synthetase) binds the substrates ammonia (free or transferred from glutamine from the small subunit), hydrogencarbonate and ATP and carries out an ATP-coupled ligase reaction, activating hydrogencarbonate by forming carboxy phosphate which reacts with ammonia to form carbamoyl phosphate.
  Evidence for the pathway: by sequence model
Step 2 of 3: Aspartate carbamoyltransferase catalytic subunit, gene pyrB (BAA_4051), UniProt C3P659, EC 2.1.3.2
  carbamoyl phosphate + L-aspartate = N-carbamoyl-L-aspartate + phosphate + H(+) [RHEA:20013]
  Evidence for the pathway: by sequence model
Step 3 of 3: Dihydroorotase, gene pyrC (BAA_4050), UniProt C3P658, EC 3.5.2.3
  (S)-dihydroorotate + H2O = N-carbamoyl-L-aspartate + H(+) [RHEA:24296]
  Cofactors: Zn(2+)
  Function: Catalyzes the reversible cyclization of carbamoyl aspartate to dihydroorotate.
  Evidence for the pathway: by sequence model

Sub-pathway: orotate from (S)-dihydroorotate (NAD(+) route)
Step 1 of 1: Dihydroorotate dehydrogenase B (NAD(+)), catalytic subunit, gene pyrD (BAA_4046), UniProt C3P654, EC 1.3.1.14
  (S)-dihydroorotate + NAD(+) = orotate + NADH + H(+) [RHEA:13513]
  Cofactors: FMN
  Location: Cytoplasm
Step 1 of 1: Dihydroorotate dehydrogenase B (NAD(+)), electron transfer subunit, gene pyrK (BAA_4047), UniProt C3P655
  Cofactors: [2Fe-2S] cluster, FAD
  Function: Responsible for channeling the electrons from the oxidation of dihydroorotate from the FMN redox center in the PyrD type B subunit to the ultimate electron acceptor NAD(+).
  Evidence for the pathway: by sequence model

Sub-pathway: UMP from orotate
Step 1 of 2: Orotate phosphoribosyltransferase, gene pyrE (BAA_4044), UniProt C3P652, EC 2.4.2.10
  orotidine 5'-phosphate + diphosphate = orotate + 5-phospho-alpha-D-ribose 1-diphosphate [RHEA:10380]
  Cofactors: Mg(2+)
  Evidence for the pathway: by sequence model
Step 2 of 2: Orotidine 5'-phosphate decarboxylase, gene pyrF (BAA_4045), UniProt C3P653, EC 4.1.1.23
  orotidine 5'-phosphate + H(+) = UMP + CO2 [RHEA:11596]
  Function: Catalyzes the decarboxylation of orotidine 5'-monophosphate (OMP) to uridine 5'-monophosphate (UMP).
  Evidence for the pathway: by sequence model
